P61-E7 compound
Homo sapiens, Comparative Toxicogenomics Database, MeSH C570200

P61-E7 compound affects the localization of protein:
- RALA, VCL (PMID 22028818)

P61-E7 compound results in increased expression of protein:
- CDKN1A (PMID 22028818)

Interactions in context:
- RHOA protein affects the reaction [P61-E7 compound results in increased expression of CDKN1A protein] (PMID 22028818)
- P61-E7 compound results in increased expression of and results in decreased phosphorylation of CDKN1B protein (PMID 22028818)
- RHOA protein affects the reaction [P61-E7 compound results in increased expression of CDKN1B protein] (PMID 22028818)
- RHOA protein affects the reaction [P61-E7 compound affects the localization of VCL protein] (PMID 22028818)

Effects on cell and tissue processes:
- P61-E7 compound results in decreased actin cytoskeleton organization, in Pancreas, Cell Line, Tumor (PMID 22028818)
- P61-E7 compound results in decreased cell population proliferation, in Jurkat Cells (PMID 22028818)
- P61-E7 compound results in decreased cell population proliferation, in Pancreas, Cell Line, Tumor (PMID 22028818)
- P61-E7 compound results in increased negative regulation of mitotic cell cycle, in Pancreas, Cell Line, Tumor (PMID 22028818)
- P61-E7 compound affects regulation of focal adhesion assembly, in Pancreas, Cell Line, Tumor (PMID 22028818)
